Pathway figure: Adipocyte expresses the three BAR subtypes
Paper: Coordinate control of adipose ‘browning' and energy expenditure by β-adrenergic and natriuretic peptide signalling. S Collins, et al. Int J Obes Suppl. 2014 Jul;4(Suppl 1):S17-S20. PMC4850585, F1

Caption: The adipocyte expresses the three βAR subtypes. Their activation by catecholamines leads to protein kinase A (PKA)-dependent lipolysis of stored triglycerides. The natriuretic peptide receptors NPRA and NPRC are also in the adipocyte, and the cardiac hormones ANP and BNP can increase lipolysis through a parallel pathway using NPRA and protein kinase G (PKG). Republished from Bordicchia et al., with the permission from the American Society for Clinical Investigation.
